MNXR143036: Two linked disacharide tetrapeptide murein units (uncrosslinked, middle of chain) exchange

Reaction: Two linked disacharide tetrapeptide murein units (uncrosslinked, middle of chain) (MNXM741019) [side 1] = Two linked disacharide tetrapeptide murein units (uncrosslinked, middle of chain) (MNXM741019) [side 2]
Mass and charge balanced. Transport between compartments.
Compounds:
- Two linked disacharide tetrapeptide murein units (uncrosslinked, middle of chain) (MNXM741019; biggM:murein4p4p), C74H114N14O40, charge -4, SMILES CC(=O)NC1=COC(CO)C(OC2OC(CO)C(OC3OC(CO)C(OC4OC(CO)C(O)C(O)C4NC(C)=O)C(OC(C)C(=O)NC(C)C(=O)NC(CCC(=O)[O-])C(=O)NC(CCCC([NH3+])C(=O)[O-])C(=O)NC(C)C(=O)[O-])C3NC(C)=O)C(O)C2NC(C)=O)C1OC(C)C(=O)NC(C)C(=O)NC(CCC(=O)[O-])C(=O)NC(CCCC([NH3+])C(=O)[O-])C(=O)NC(C)C(=O)[O-]

The same reaction in each source database:
- BiGG EX_murein4p4p_e (Two linked disacharide tetrapeptide murein units (uncrosslinked, middle of chain) exchange): Two linked disacharide tetrapeptide murein units (uncrosslinked, middle of chain) [model boundary] = Two linked disacharide tetrapeptide murein units (uncrosslinked, middle of chain) [extracellular]
